DSL1 (SGD:S000005202)
GO-CAM causal activity model. Organism: Saccharomyces cerevisiae S288C.

Annotated activities:
- DSL1 has no recorded molecular function [no data found: GO_REF:0000015]
- DSL1 acts in ER-dependent peroxisome organization [mutant phenotype: PMID 19346454]
- DSL1 acts in retrograde vesicle-mediated transport, Golgi to endoplasmic reticulum [mutant phenotype: PMID 11739780]
Other statements:
- DSL1 (located in cytosol) [high throughput direct assay: PMID 26928762]
- DSL1 (located in endoplasmic reticulum) [direct assay: PMID 11739780]
- DSL1 (located in nucleus) [direct assay: PMID 15942868]
- DSL1 (part of Dsl1/NZR complex) [direct assay: PMID 19151722]